tRNA methyltransferase TRM7 (SGD:S000000265)
GO-CAM causal activity model. Organism: Saccharomyces cerevisiae S288C.

Annotated activities:
- TRM7 acts in cytoplasmic translation [mutant phenotype: PMID 11927565]
- TRM7 acts in wobble position ribose methylation [direct assay, mutant phenotype: PMID 11927565, PMID 22912484]
- TRM7 acts in tRNA nucleoside ribose methylation [direct assay: PMID 11927565]
- TRM7 has tRNA methyltransferase activity [direct assay: PMID 11927565]
Other statements:
- TRM7 (located in cytoplasm) [direct assay: PMID 11927565]